Regulated entity: MAPT
Type: protein
Organism: Homo sapiens
Identifier: P10636
Protein name: Microtubule-associated protein tau

Curated causal relations that act on it:
1. APOE (Apolipoprotein E) up-regulates the activity of MAPT by binding.
  Evidence (PMID 7566652): Isoform specific interactions of ApoE have been shown with the microtubule-associated protein tau, which forms the neurofibrillary tangle in this disease. Phosphorylation of serine262 in domain I of tau decreases tau binding to microtubules and also abolishes binding by ApoE3.
2. PP2B (protein family: PPP3CB, PPP3CC, PPP3CA) up-regulates MAPT by dephosphorylation at Ser516 (GDRSGYSsPGSPGTP), Ser579 (NVKSKIGsTENLKHQ), Thr529 (TPGSRSRtPSLPTPP), Ser721 (PVVSGDTsPRHLSNV), Thr522 (SSPGSPGtPGSRSRT).
  Evidence (PMID 20308788; Homo sapiens, brain; The effect has been demonstrated using P10636-8): Among the sites studied, thr205, thr212, ser214, and ser262 were the most favorable sites, and ser199 and ser404 were the least favorable sites for pp2a in vitro.
3. PTEN (Phosphatidylinositol 3,4,5-trisphosphate 3-phosphatase and dual-specificity protein phosphatase PTEN) up-regulates the activity of MAPT by dephosphorylation.
  Evidence (PMID 27221467; Homo sapiens): Reduced phosphorylation of PTEN can dramatically increase tau phosphorylation and impair the ability of tau to bind to microtubules .
4. ALK (ALK tyrosine kinase receptor) up-regulates the quantity of MAPT by phosphorylation.
  Evidence (PMID 33452442; Homo sapiens): All these results point to the critical role played by ALK in the phosphorylation and accumulation of tau and in the associated memory impairment seen in 3xTg-AD mice.
5. EIF2AK2 (Interferon-induced, double-stranded RNA-activated protein kinase) up-regulates the quantity of MAPT by phosphorylation.
  Evidence (PMID 32716602; Homo sapiens): Interestingly, PKR phosphorylated tau directly and no detectable labeling occurred when tau was incubated with 32 P‐ATP alone (Figure  xref right). PKR kinase directly regulates tau expression and Alzheimer's disease-related tau phosphorylation.
6. MAPK14 (Mitogen-activated protein kinase 14) up-regulates MAPT by phosphorylation.
  Evidence (PMID 20626350; Homo sapiens): A large number of cytosolic proteins can be phosphorylated by p38 mapks, including phospholipase a2, the microtubule-associated protein tau, nhe-1, cyclin d1, cdk inhibitors, bcl2 family proteins, growth factor receptors or keratins.
7. NUAK1 (NUAK family SNF1-like kinase 1) up-regulates the quantity of MAPT by phosphorylation at Ser673 (RVQSKIGsLDNITHV).
  Evidence (PMID 27720485; Homo sapiens): These results confirm that the effect of Nuak1 over tau levels is mainly due to tau phosphorylation at Ser356 by Nuak1. Western blot analysis revealed that a 50% reduction in Nuak1 was sufficient to decrease tau levels in the brain (XREF_FIG).
8. TTK (Dual specificity protein kinase TTK) up-regulates the activity of MAPT by phosphorylation.
  Evidence (PMID 11257498; Homo sapiens): Fig. 6C-1 shows that the GST-TTK fusion protein phosphorylated both tau and tubulin, but the phosphorylating activity on tau was much higher than that on tubulin.
9. CAPN1 (Calpain-1 catalytic subunit) down-regulates the activity of MAPT by cleavage.
  Evidence (PMID 25969760; Homo sapiens, Alzheimer disease specific cell type): Besides tau phosphorylation, calpain activation might play a role in tau-mediated neurodegeneration by inducing tau cleavage. In vitro studies have shown that both fetal and adult tau isoforms are rapidly proteolyzed by calpains
10. CAPN2 (Calpain-2 catalytic subunit) down-regulates the activity of MAPT by cleavage.
  Evidence (PMID 25969760; Homo sapiens, Alzheimer disease specific cell type): Besides tau phosphorylation, calpain activation might play a role in tau-mediated neurodegeneration by inducing tau cleavage. In vitro studies have shown that both fetal and adult tau isoforms are rapidly proteolyzed by calpains
11. CAPN3 (Calpain-3) down-regulates the activity of MAPT by cleavage.
  Evidence (PMID 25969760; Homo sapiens): Besides tau phosphorylation, calpain activation might play a role in tau-mediated neurodegeneration by inducing tau cleavage. In vitro studies have shown that both fetal and adult tau isoforms are rapidly proteolyzed by calpains
12. ALPL (Alkaline phosphatase, tissue-nonspecific isozyme) down-regulates the activity of MAPT by dephosphorylation.
  Evidence (PMID 24646911; Homo sapiens): TNAP dephosphorylates overphosphorylated tau once it is released upon neuronal death.
13. PPP2R1A (Serine/threonine-protein phosphatase 2A 65 kDa regulatory subunit A alpha isoform) down-regulates MAPT by dephosphorylation.
  Evidence (PMID 15525651; Homo sapiens): Galpha12 directly interacts with pp2a: evidence for galpha12-stimulated pp2a phosphatase activity and dephosphorylation of microtubule-associated protein, tau.
14. AMPK (complex: PRKAB2, PRKAG1, PRKAA2, PRKAA1, PRKAG3, PRKAG2, PRKAB1) down-regulates the activity of MAPT by phosphorylation at Ser214 (GGKERPGsKEEVDED), Ser420 (KHPTPGSsDPLIQPS), Ser396 (DDKKAKTsTRSSAKT).
  Evidence (PMID 21204788; in vitro; done): AMPK phosphorylation inhibits tau binding of microtubules. In order to study further the phosphorylation of tau by AMPK, we compared phosphorylation of tau by MARK4 or AMPK using a panel of phospho-tau antibodies (Figure 2A). Five phosphorylation sites common to both kinases were identified (Thr231, Ser262, Ser356, Ser396 and Ser422). In addition, AMPK, but not MARK4, was capable of phosphorylating Ser214 (Figure 2A).
15. CAMK2A (Calcium/calmodulin-dependent protein kinase type II subunit alpha) down-regulates the activity of MAPT by phosphorylation at Ser552 (VVRTPPKsPSSAKSR), Thr548 (KKVAVVRtPPKSPSS), Ser579 (NVKSKIGsTENLKHQ).
  Evidence (PMID 10090741; Homo sapiens, Alzheimer disease specific cell type): We found that when tau was first phosphorylated by A-kinase, C-kinase, cdk5, or CaM kinase II and then by GSK-3, its binding to microtubules was inhibited by 45, 61, 78, and 79%, respectively. Further, the kinase combinations cdk5/GSK-3 and CaM kinase II/GSK-3 rapidly phosphorylated the sites Thr 231 and Ser 235. When these sites were individually replaced by Ala and the phosphorylation experiments repeated, tau binding to microtubules was inhibited by 54 and 71%, respectively. By comparison, when Ser 262 was replaced by Ala, tau binding to microtubules was inhibited by only 8% after phosphorylation by CaM kinase II.
16. CAMK2A (Calcium/calmodulin-dependent protein kinase type II subunit alpha) down-regulates MAPT by phosphorylation.
  Evidence (PMID 15621017): Thus, the increased immunoreactivity of CaMKII-α of the remaining neurons may be the consequence of the altered calcium dynamics in neurons. There is evidence indicating that CaMKII might participate in tau phosphorylation in AD.
17. CDK5 (Cyclin-dependent kinase 5) down-regulates the activity of MAPT by phosphorylation at Thr534 (SRTPSLPtPPTREPK), Thr498 (KTPPAPKtPPSSGEP), Ser516 (GDRSGYSsPGSPGTP), Ser552 (VVRTPPKsPSSAKSR), Thr522 (SSPGSPGtPGSRSRT), Ser531 (GSRSRTPsLPTPPTR), Thr529 (TPGSRSRtPSLPTPP), Ser519 (SGYSSPGsPGTPGSR), Ser713 (GAEIVYKsPVVSGDT), Thr548 (KKVAVVRtPPKSPSS), Ser721 (PVVSGDTsPRHLSNV).
  Evidence (PMID 12387894; Homo sapiens, Alzheimer disease specific cell type): We found that cdk5 phosphorylated tau(441) at Thr-181, Ser-199, Ser-202, Thr-205, Thr-212, Ser-214, Thr-217, Thr-231, Ser-235, Ser-396, and Ser-404, but not at Ser-262, Ser-400, Thr-403, Ser-409, Ser-413, or Ser-422. GSK-3beta phosphorylated all the cdk5-catalyzed sites above except Ser-235.
18. CDK5 (Cyclin-dependent kinase 5) down-regulates MAPT by phosphorylation at Thr522 (SSPGSPGtPGSRSRT), Ser235 (SPQDSPPsKASPAQD), Thr548 (KKVAVVRtPPKSPSS), Ser519 (SGYSSPGsPGTPGSR).
  Evidence (PMID 12226093; Homo sapiens, Alzheimer disease specific cell type; The effect has been demonstrated using P10636-8): Phosphopeptide mapping revealed enhanced phosphorylation of ser(202)/thr(205) residues by p25-cdk5 considering the fact that phosphorylation of ser(202)/thr(205) antagonizes the tau-mediated nucleation of tubulin, p25-cdk5 may play a pivotal role in neuronal cell death in alzheimer's disease.
  Evidence (PMID 21215781; Homo sapiens): Cdk5 regulates app (amyloid precursor protein) processing and tau hyperphosphorylationtau phosphorylation at t231, s235 and s262 also contributes to the dissociation of tau from microtubules
  Evidence (PMID 21215781; Homo sapiens; The effect has been demonstrated using P10636-8): However, other kinases, such as cdk5, p38 and pka, also phosphorylate tau at t231tau phosphorylation at t231, s235 and s262 also contributes to the dissociation of tau from microtubules
19. CDK5/CDK5R1 (complex: CDK5, CDK5R1) down-regulates MAPT by phosphorylation at Ser235 (SPQDSPPsKASPAQD), Ser519 (SGYSSPGsPGTPGSR), Thr548 (KKVAVVRtPPKSPSS), Thr522 (SSPGSPGtPGSRSRT).
  Evidence (PMID 21215781; Homo sapiens): Cdk5 regulates app (amyloid precursor protein) processing and tau hyperphosphorylationtau phosphorylation at t231, s235 and s262 also contributes to the dissociation of tau from microtubules
  Evidence (PMID 12226093; Homo sapiens, Alzheimer disease specific cell type; The effect has been demonstrated using P10636-8): Phosphopeptide mapping revealed enhanced phosphorylation of ser(202)/thr(205) residues by p25-cdk5 considering the fact that phosphorylation of ser(202)/thr(205) antagonizes the tau-mediated nucleation of tubulin, p25-cdk5 may play a pivotal role in neuronal cell death in alzheimer's disease.
  Evidence (PMID 21215781; Homo sapiens; The effect has been demonstrated using P10636-8): However, other kinases, such as cdk5, p38 and pka, also phosphorylate tau at t231tau phosphorylation at t231, s235 and s262 also contributes to the dissociation of tau from microtubules
20. CDK5/CDK5R1 (complex: CDK5, CDK5R1) down-regulates the activity of MAPT by phosphorylation at Ser516 (GDRSGYSsPGSPGTP), Ser713 (GAEIVYKsPVVSGDT), Ser552 (VVRTPPKsPSSAKSR), Thr548 (KKVAVVRtPPKSPSS), Ser721 (PVVSGDTsPRHLSNV), Thr534 (SRTPSLPtPPTREPK), Thr522 (SSPGSPGtPGSRSRT), Ser519 (SGYSSPGsPGTPGSR), Thr498 (KTPPAPKtPPSSGEP), Thr529 (TPGSRSRtPSLPTPP), Ser531 (GSRSRTPsLPTPPTR).
  Evidence (PMID 12387894; Homo sapiens, Alzheimer disease specific cell type): We found that cdk5 phosphorylated tau(441) at Thr-181, Ser-199, Ser-202, Thr-205, Thr-212, Ser-214, Thr-217, Thr-231, Ser-235, Ser-396, and Ser-404, but not at Ser-262, Ser-400, Thr-403, Ser-409, Ser-413, or Ser-422. GSK-3beta phosphorylated all the cdk5-catalyzed sites above except Ser-235.
21. CHEK2 (Serine/threonine-protein kinase Chk2) down-regulates MAPT by phosphorylation at Ser579 (NVKSKIGsTENLKHQ).
  Evidence (PMID 21215781; Homo sapiens; The effect has been demonstrated using P10636-8): Tau pseudophosphorylation at specific sites such as s262, s293, s324 and s356 was reported to induce tau conformational change and attenuate tau binding to microtubules (fischer et al., 2009). Then, newly soluble tau proteins are targeted by post-translational modifications that directly or indirectly alter tau conformation, promoting tau dimerization in an anti-parallel manner. Stable tau dimers form tau oligomers, which continue in the aggregation process
22. CSNK1D (Casein kinase I isoform delta) down-regulates MAPT by phosphorylation at Thr522 (SSPGSPGtPGSRSRT), Ser519 (SGYSSPGsPGTPGSR), Ser396 (DDKKAKTsTRSSAKT), Ser721 (PVVSGDTsPRHLSNV).
  Evidence (PMID 14761950; Homo sapiens, HEK-293 cell; The effect has been demonstrated using P10636-8): Casein kinase 1 delta phosphorylates tau and disrupts its binding to microtubules.Here we characterized the contribution of one ck1 isoform, ckidelta, to the phosphorylation of tau at residues ser202/thr205 and ser396/ser404 in human embryonic kidney 293 cells.
23. DYRK1A (Dual specificity tyrosine-phosphorylation-regulated kinase 1A) down-regulates MAPT by phosphorylation at Ser519 (SGYSSPGsPGTPGSR), Thr529 (TPGSRSRtPSLPTPP), Ser721 (PVVSGDTsPRHLSNV).
  Evidence (PMID 21215781; Homo sapiens; The effect has been demonstrated using P10636-8): Dyrk1a phosphorylates tau at least at s202, t212 and s404, but t212 phosphorylation is known to initiate tau hyperphosphorylation by gsk3b (ryoo et al., 2007;woods et al., 2001) and has been demonstrated to have a role in alternative splicing of taumrna
24. FYN (Tyrosine-protein kinase Fyn) down-regulates MAPT by phosphorylation at Tyr18 (MEDHAGTyGLGDRKD).
  Evidence (PMID 14999081; Homo sapiens): In this study we determined that human tau tyr18 was phosphorylated by the src family tyrosine kinase fyn.
25. GSK3A (Glycogen synthase kinase-3 alpha) down-regulates MAPT by phosphorylation at Ser579 (NVKSKIGsTENLKHQ).
  Evidence (PMID 7566348; Homo sapiens, neuron): The ability of p42 map and p44 map kinases, glycogen synthase kinases 3 alpha and 3 beta (gsk-3 alpha and gsk-3 beta) to phosphorylate tau in transfected cos cells was investigated. Both gsk-3 alpha and gsk-3 beta phosphorylated tau to produce a phf-like state of phosphorylation but the map kinases failed to induce such a transformation in tau.
  Evidence (PMID 9771888; Homo sapiens, neuron; The effect has been demonstrated using P10636-8): Tau is phosphorylated by gsk-3 at several sites found in alzheimer disease and its biological activity markedly inhibited only after it is prephosphorylated by a-kinase.
26. GSK3A (Glycogen synthase kinase-3 alpha) down-regulates the activity of MAPT by phosphorylation at Ser641 (KVTSKCGsLGNIHHK).
  Evidence (PMID 7706316; Homo sapiens, Alzheimer disease specific cell type): Microtubule-associated protein/microtubule affinity-regulating kinase (p110mark). A novel protein kinase that regulates tau-microtubule interactions and dynamic instability by phosphorylation at the Alzheimer-specific site serine 262.
27. GSK3B (Glycogen synthase kinase-3 beta) down-regulates the activity of MAPT by phosphorylation at Thr522 (SSPGSPGtPGSRSRT), Thr548 (KKVAVVRtPPKSPSS), Ser512 (PPKSGDRsGYSSPGS), Ser717 (VYKSPVVsGDTSPRH), Ser515 (SGDRSGYsSPGSPGT), Ser519 (SGYSSPGsPGTPGSR), Thr529 (TPGSRSRtPSLPTPP), Ser721 (PVVSGDTsPRHLSNV), Ser713 (GAEIVYKsPVVSGDT), Thr534 (SRTPSLPtPPTREPK), Ser516 (GDRSGYSsPGSPGTP), Thr498 (KTPPAPKtPPSSGEP), Ser531 (GSRSRTPsLPTPPTR).
  Evidence (PMID 12387894; Homo sapiens, Alzheimer disease specific cell type): We found that cdk5 phosphorylated tau(441) at Thr-181, Ser-199, Ser-202, Thr-205, Thr-212, Ser-214, Thr-217, Thr-231, Ser-235, Ser-396, and Ser-404, but not at Ser-262, Ser-400, Thr-403, Ser-409, Ser-413, or Ser-422. GSK-3beta phosphorylated all the cdk5-catalyzed sites above except Ser-235.
  Evidence (PMID 9771888; Homo sapiens, Alzheimer disease specific cell type): Sequencing of 32P-labeled trypsin phosphopeptides from tau prephosphorylated by A-kinase (using unlabeled ATP) and further phosphorylated by GSK-3 in the presence of [gamma-32P]ATP revealed that Ser-195, Ser-198, Ser-199, Ser-202, Thr-205, Thr-231, Ser-235, Ser-262, Ser-356 and Ser-404 are phosphorylated, whereas if tau is not prephosphorylated by A-kinase, GSK-3 phosphorylates it at Thr-181, Ser-184, Ser-262, Ser-356 and Ser-400. These data suggest that (i) prephosphorylation of tau by A-kinase makes additional and different sites accessible for phosphorylation by GSK-3; (ii) phosphorylation of tau at these additional sites further inhibits the biological activity of tau in its ability to bind to microtubules and promote microtubule assembly.
  Evidence (PMID 12387894; Homo sapiens, Alzheimer disease specific cell type): Sequencing of 32P-labeled trypsin phosphopeptides from tau prephosphorylated by A-kinase (using unlabeled ATP) and further phosphorylated by GSK-3 in the presence of [gamma-32P]ATP revealed that Ser-195, Ser-198, Ser-199, Ser-202, Thr-205, Thr-231, Ser-235, Ser-262, Ser-356 and Ser-404 are phosphorylated, whereas if tau is not prephosphorylated by A-kinase, GSK-3 phosphorylates it at Thr-181, Ser-184, Ser-262, Ser-356 and Ser-400. These data suggest that (i) prephosphorylation of tau by A-kinase makes additional and different sites accessible for phosphorylation by GSK-3; (ii) phosphorylation of tau at these additional sites further inhibits the biological activity of tau in its ability to bind to microtubules and promote microtubule assembly.
  Evidence (PMID 9832145; Homo sapiens, Alzheimer disease specific cell type): Sequencing of 32P-labeled trypsin phosphopeptides from tau prephosphorylated by A-kinase (using unlabeled ATP) and further phosphorylated by GSK-3 in the presence of [gamma-32P]ATP revealed that Ser-195, Ser-198, Ser-199, Ser-202, Thr-205, Thr-231, Ser-235, Ser-262, Ser-356 and Ser-404 are phosphorylated, whereas if tau is not prephosphorylated by A-kinase, GSK-3 phosphorylates it at Thr-181, Ser-184, Ser-262, Ser-356 and Ser-400. These data suggest that (i) prephosphorylation of tau by A-kinase makes additional and different sites accessible for phosphorylation by GSK-3; (ii) phosphorylation of tau at these additional sites further inhibits the biological activity of tau in its ability to bind to microtubules and promote microtubule assembly.
28. GSK3B (Glycogen synthase kinase-3 beta) down-regulates MAPT by phosphorylation at Ser396 (DDKKAKTsTRSSAKT), Ser400 (AKTSTRSsAKTLKNR), Ser519 (SGYSSPGsPGTPGSR), Ser516 (GDRSGYSsPGSPGTP), Thr534 (SRTPSLPtPPTREPK), Ser579 (NVKSKIGsTENLKHQ), Thr548 (KKVAVVRtPPKSPSS), Ser721 (PVVSGDTsPRHLSNV), Thr522 (SSPGSPGtPGSRSRT).
  Evidence (PMID 20679343; Homo sapiens, Alzheimer disease specific cell type): Alzheimer disease neurons are characterized by extraneuronal plaques formed by aggregated amyloid-? Peptide and by intraneuronal tangles composed of fibrillar aggregates of the microtubule-associated tau protein. Tau is mostly found in a hyperphosphorylated form in these tangleswe find that three residues can be phosphorylated (ser-396, ser-400, and ser-404) by gsk3?
  Evidence (PMID 21443865): The MAPT H1 haplotype and subhaplotypes may be associated with sporadic tauopathies including AD. And that, tau's phosphorylation is regulated by many protein kinases, including glycogen synthase kinase 3beta (GSK3B).
  Evidence (PMID 17078951; Homo sapiens; The effect has been demonstrated using P10636-8): Here, we found that prephosphorylation by pka promotes gsk-3beta-catalyzed tau phosphorylation at thr181, ser199, ser202, thr205, thr217, thr231, ser396 and ser422
  Evidence (PMID 20308788; Homo sapiens, brain; The effect has been demonstrated using P10636-8): Abnormal hyperphosphorylation of tau appears to be crucial in neurofibrillary degeneration in alzheimer's disease (ad). Gsk-3beta phosphorylated tau at many sites, with ser199, thr205, and ser396 being the most favorable sites in cells.
  Evidence (PMID 21215781; Homo sapiens; The effect has been demonstrated using P10636-8): Tau pseudophosphorylation at specific sites such as s262, s293, s324 and s356 was reported to induce tau conformational change and attenuate tau binding to microtubules (fischer et al., 2009). Then, newly soluble tau proteins are targeted by post-translational modifications that directly or indirectly alter tau conformation, promoting tau dimerization in an anti-parallel manner. Stable tau dimers form tau oligomers, which continue in the aggregation process
  Evidence (PMID 21215781; Homo sapiens; The effect has been demonstrated using P10636-8): Gsk3b phosphorylates tau at t231tau phosphorylation at t231, s235 and s262 also contributes to the dissociation of tau from microtubules
  Evidence (PMID 9771888; Homo sapiens, neuron; The effect has been demonstrated using P10636-8): Tau is phosphorylated by gsk-3 at several sites found in alzheimer disease and its biological activity markedly inhibited only after it is prephosphorylated by a-kinase.
29. LRRK2 (Leucine-rich repeat serine/threonine-protein kinase 2) down-regulates MAPT by phosphorylation.
  Evidence (PMID 22303461; Homo sapiens): Lrrk2 directly phosphorylates tubulin-associated tau, but not free tau;(iii) lrrk2 phosphorylates tau at thr181 as one of the target sites;. furthermore, we revealed that lrrk2-mediated phosphorylation of tau reduces its tubulin-binding ability.
30. MAPK1 (Mitogen-activated protein kinase 1) down-regulates the activity of MAPT by phosphorylation at Thr522 (SSPGSPGtPGSRSRT), Ser519 (SGYSSPGsPGTPGSR), Ser721 (PVVSGDTsPRHLSNV).
  Evidence (PMID 10737616; Homo sapiens): Using nanoelectrospray mass spectrometry, we have undertaken an extensive comparison of phosphorylation in vitro by several candidate tau kinases, namely, JNK, p38, ERK2, and glycogen synthase kinase 3beta (GSK3beta). Between 10 and 15 sites were identified for each kinase. The three MAP kinases phosphorylated Ser202 and Thr205 but not detectably Ser199, whereas conversely GSK3beta phosphorylated Ser199 but not detectably Ser202 or Thr205. Phosphorylated Ser404 was found with all of these kinases except JNK. The MAP kinases may not be strictly proline specific: p38 phosphorylated the nonproline sites Ser185, Thr245, Ser305, and Ser356, whereas ERK2 was the most strict. All of the sites detected except Thr245 and Ser305 are known or suspected phosphorylation sites in paired helical filament-tau extracted from Alzheimer brains. Thus, the three MAP kinases and GSK3beta are importantly all strong candidates as tau kinases that may be involved in the pathogenic hyperphosphorylation of tau in Alzheimer's disease.
31. MAPK11 (Mitogen-activated protein kinase 11) down-regulates the activity of MAPT by phosphorylation.
  Evidence (PMID 9199504; Homo sapiens): Phosphorylation of tau by SAPK3 and SAPK4 resulted in a marked reduction in its ability to promote microtubule assembly. Tau phosphorylated by SAPK2b and SAPK2a also reacted with AT8, whereas AT8 failed to recognise tau phosphorylated by SAPK1gamma.
32. MAPK12 (Mitogen-activated protein kinase 12) down-regulates the activity of MAPT by phosphorylation at Thr498 (KTPPAPKtPPSSGEP), Thr522 (SSPGSPGtPGSRSRT), Ser519 (SGYSSPGsPGTPGSR), Thr548 (KKVAVVRtPPKSPSS), Ser637 (VDLSKVTsKCGSLGN).
  Evidence (PMID 9199504; in vitro): Phosphorylation of tau by SAPK3 and SAPK4 markedly reduced the ability of tau to promote microtubule assembly. SAPK3 (also called ERK6 and p38) and SAPK4 phosphorylate recombinant tau protein at multiple Ser/Thr-Pro sites that are hyperphosphorylated in PHF-tau, with SAPK4 and SAPK3 being the most effective.
33. MAPK13 (Mitogen-activated protein kinase 13) down-regulates the activity of MAPT by phosphorylation.
  Evidence (PMID 9199504; Homo sapiens): Phosphorylation of tau by SAPK3 and SAPK4 resulted in a marked reduction in the ability of tau to promote microtubule assembly.
34. MARK1 (Serine/threonine-protein kinase MARK1) down-regulates MAPT by phosphorylation at Ser579 (NVKSKIGsTENLKHQ), Ser641 (KVTSKCGsLGNIHHK), Ser673 (RVQSKIGsLDNITHV).
  Evidence (PMID 21215781; Homo sapiens; The effect has been demonstrated using P10636-8): Mark and pka phosphorylate several sites within the repeats (notably the kxgs motifs including ser262, ser324, and ser356, plus ser320)tau pseudophosphorylation at specific sites such as s262, s293, s324 and s356 was reported to induce tau conformational change and attenuate tau binding to microtubules (fischer et al., 2009). Then, newly soluble tau proteins are targeted by post-translational modifications that directly or indirectly alter tau conformation, promoting tau dimerization in an anti-parallel manner. Stable tau dimers form tau oligomers, which continue in the aggregation process
35. MARK1 (Serine/threonine-protein kinase MARK1) down-regulates the activity of MAPT by phosphorylation at Ser673 (RVQSKIGsLDNITHV), Ser579 (NVKSKIGsTENLKHQ), Ser637 (VDLSKVTsKCGSLGN), Ser641 (KVTSKCGsLGNIHHK).
  Evidence (PMID 10090741; in vitro): We have studied the relationship between the phosphorylation of tau by several kinases (MARK, PKA, MAPK, GSK3) and its assembly into PHFs. MARK and PKA phosphorylate several sites within the repeats (notably the KXGS motifs including Ser262, Ser324, and Ser356, plus Ser320). This type of phosphorylation strongly reduces tau's affinity for microtubules, and at the same time inhibits tau's assembly into PHFs.
36. MARK2 (Serine/threonine-protein kinase MARK2) down-regulates the activity of MAPT by phosphorylation at Ser355 (EADLPEPsEKQPAAA).
  Evidence (PMID 10090741; in vitro): We have studied the relationship between the phosphorylation oftau by several kinases (MARK, PKA, MAPK, GSK3) and its assembly into PHFs. By contrast, MARK and PKA phosphorylate several sites within the repeats (notably theKXGS motifs including Ser262, Ser324, and Ser356, plus Ser320); in addition PKA phosphorylates somesites in the flanking domains, notably Ser214. This type of phosphorylation strongly reduces tau's affinityfor microtubules, and at the same time inhibits tau's assembly into PHFs.
37. MARK2 (Serine/threonine-protein kinase MARK2) down-regulates the quantity of MAPT by phosphorylation.
  Evidence (PMID 36048712; Homo sapiens): Notably, phosphorylation of Tau by microtubule affinity regulating kinase 2 (MARK2), dramatically enhances the binding affinity of Hsp27 to Tau.
38. MARK4 (MAP/microtubule affinity-regulating kinase 4) down-regulates the activity of MAPT by phosphorylation at Ser396 (DDKKAKTsTRSSAKT), Ser420 (KHPTPGSsDPLIQPS).
  Evidence (PMID 21204788; in vitro; done): AMPK phosphorylation inhibits tau binding of microtubules. In order to study further the phosphorylation of tau by AMPK, we compared phosphorylation of tau by MARK4 or AMPK using a panel of phospho-tau antibodies (Figure 2A). Five phosphorylation sites common to both kinases were identified (Thr231, Ser262, Ser356, Ser396 and Ser422). In addition, AMPK, but not MARK4, was capable of phosphorylating Ser214 (Figure 2A).
39. PHKG1 (Phosphorylase b kinase gamma catalytic chain, skeletal muscle/heart isoform) down-regulates the activity of MAPT by phosphorylation at Ser579 (NVKSKIGsTENLKHQ), Ser554 (RTPPKSPsSAKSRLQ), Ser669 (DFKDRVQsKIGSLDN), Ser602 (INKKLDLsNVQSKCG), Ser622 (KHVPGGGsVQIVYKP).
  Evidence (PMID 8999860; in vitro): Muscle phosphorylase kinase phosphorylates Ser237, Ser262, Ser285, Ser305, and Ser352 of human tau. in vitro phosphorylation of tau on Ser262 alone strongly reduced the ability of tau to bind microtubules whereas the phosphorylation of many Ser/Thr-Pro motif sites of tau showed moderate effects on the binding of tau to microtubules
40. PINK1 (Serine/threonine-protein kinase PINK1, mitochondrial) down-regulates the activity of MAPT by phosphorylation.
  Evidence (PMID 35059394; Homo sapiens): Simultaneously overexpressing PINK1 significantly reduced the levels of exogenous total and phosphorylated tau proteins (Figures 4A,B,E). Taken together, our data revealed that PINK1 overexpression promoted degradation of abnormal accumulated tau via the autophagy-lysosome pathway, indicating that PINK1 may be a potential target for AD treatment.
41. PKN1 (Serine/threonine-protein kinase N1) down-regulates MAPT by phosphorylation at Ser637 (VDLSKVTsKCGSLGN).
  Evidence (PMID 11104762; Homo sapiens, neuron, ovary; The effect has been demonstrated using P10636-8): Phosphorylation of tau is regulated by pknthere is a pkn-specific phosphorylation site, ser-320, in mbdsthus pkn serves as a regulator of microtubules by specific phosphorylation of tau, which leads to disruption of tubulin assembly.
42. PRKAA1 (5'-AMP-activated protein kinase catalytic subunit alpha-1) down-regulates the activity of MAPT by phosphorylation at Ser214 (GGKERPGsKEEVDED), Ser355 (EADLPEPsEKQPAAA).
  Evidence (PMID 10090741; in vitro): We have studied the relationship between the phosphorylation oftau by several kinases (MARK, PKA, MAPK, GSK3) and its assembly into PHFs. By contrast, MARK and PKA phosphorylate several sites within the repeats (notably theKXGS motifs including Ser262, Ser324, and Ser356, plus Ser320); in addition PKA phosphorylates somesites in the flanking domains, notably Ser214. This type of phosphorylation strongly reduces tau's affinityfor microtubules, and at the same time inhibits tau's assembly into PHFs.
43. PRKACA (cAMP-dependent protein kinase catalytic subunit alpha) down-regulates MAPT by phosphorylation at Thr548 (KKVAVVRtPPKSPSS), Ser579 (NVKSKIGsTENLKHQ).
  Evidence (PMID 21215781; Homo sapiens; The effect has been demonstrated using P10636-8): However, other kinases, such as cdk5, p38 and pka, also phosphorylate tau at t231tau phosphorylation at t231, s235 and s262 also contributes to the dissociation of tau from microtubules
  Evidence (PMID 9771888; Homo sapiens, neuron; The effect has been demonstrated using P10636-8): Tau is phosphorylated by gsk-3 at several sites found in alzheimer disease and its biological activity markedly inhibited only after it is prephosphorylated by a-kinase.
44. PRKACA (cAMP-dependent protein kinase catalytic subunit alpha) down-regulates the activity of MAPT by phosphorylation at Ser531 (GSRSRTPsLPTPPTR), Ser673 (RVQSKIGsLDNITHV), Ser579 (NVKSKIGsTENLKHQ), Ser726 (DTSPRHLsNVSSTGS).
  Evidence (PMID 9614189; in vitro): S214 can be rapidly and selectively phosphorylated in vitro by PKA, and this single site strongly affects tau's ability to bind and stabilize microtubules.
  Evidence (PMID 12435421; in vitro): Ser214, Ser262, Ser356, and Ser409 of tau441 were phosphorylated by PKA. tau in PHF is abnormally hyperphosphorylated and lacks its normal activity to bind to microtubules and to stimulate their assembly
45. SGK1 (Serine/threonine-protein kinase Sgk1) down-regulates MAPT by phosphorylation at Ser214 (GGKERPGsKEEVDED).
  Evidence (PMID 16982696; Homo sapiens): Second, sgk1 indirectly depolymerized mts through the phosphorylation of tau at ser214
46. SYK (Tyrosine-protein kinase SYK) down-regulates MAPT by phosphorylation at Tyr18 (MEDHAGTyGLGDRKD).
  Evidence (PMID 18070606; Homo sapiens, neuron): We established that tyrosine 18 was the primary residue in tau phosphorylated by sykphosphorylation of tau by syk could be involved in neurite outgrowth.
47. TTBK1 (Tau-tubulin kinase 1) down-regulates MAPT by phosphorylation at Ser739 (GSIDMVDsPQLATLA), Ser515 (SGDRSGYsSPGSPGT), Ser519 (SGYSSPGsPGTPGSR), Ser516 (GDRSGYSsPGSPGTP).
  Evidence (PMID 16923168; Homo sapiens, neuron; The effect has been demonstrated using P10636-8): Direct tau phosphorylation by ttbk1 at ser198, ser199, ser202 and ser422, which are also phosphorylated in phfs. Ttbk1 also induces tau aggregation in human neuronal cells in a dose-dependent manner. We conclude that ttbk1 is a neuron-specific dual kinase involved in tau phosphorylation at ad-related sites and is also associated with tau aggregation.
48. p38 (protein family: MAPK13, MAPK12, MAPK11, MAPK14) down-regulates MAPT by phosphorylation at Thr548 (KKVAVVRtPPKSPSS).
  Evidence (PMID 21215781; Homo sapiens; The effect has been demonstrated using P10636-8): However, other kinases, such as cdk5, p38 and pka, also phosphorylate tau at t231tau phosphorylation at t231, s235 and s262 also contributes to the dissociation of tau from microtubules
49. MARCHF7 (E3 ubiquitin-protein ligase MARCHF7) down-regulates the activity of MAPT by ubiquitination.
  Evidence (PMID 24905733; Homo sapiens): We have identified and characterized axotrophin, a protein that binds and preferentially mono-ubiquitinates tau protein.
50. UBE4B (Ubiquitin conjugation factor E4 B) destabilizes MAPT by ubiquitination.
  Evidence (PMID 34078905; Homo sapiens): Ubiquitination and degradation of Tau by UBE4B and STUB1 in mammalian neuroblastoma cells.